terbufos
Danio rerio, Comparative Toxicogenomics Database, MeSH C012568

Terbufos results in increased expression of protein:
- h2ax (PMID 33221015)

Interactions in context:
- [terbufos co-treated with Fenthion] results in increased expression of RAD51 mRNA (PMID 33221015)
- [terbufos co-treated with Fenthion] results in increased expression of XRCC2 mRNA (PMID 33221015)

Effects on cell and tissue processes:
- [terbufos co-treated with Fenthion] results in decreased hatching, in Embryo, Nonmammalian (PMID 33221015)
